S15 regulon
Corynebacterium glutamicum ATCC 13032, RegPrecise 3

Biological process: Ribosome biogenesis
Regulator family: RF00114
Regulog: S15 - Corynebacteriaceae
Regulator type: RNA regulatory element
Size: 1 genes in 1 operons
Method: comparative genomics reconstruction; positions are relative to the first gene's start codon

Regulated operons:
- rpsO. Element: GGGTTTATCTTGGAT... at -65 (score 28.4). Genes: rpsO (cg2167): 30S ribosomal protein S15.
